pyrimidine deoxyribonucleotides de novo biosynthesis

Organism: Mus musculus
Source: MouseCyc (gene list; steps from MetaCyc)

Identifier: PWY0-166
Pathway class: Pyrimidine Deoxyribonucleotide De Novo Biosynthesis
Sub-pathways: pyrimidine deoxyribonucleotides de novo biosynthesis II; pyrimidine deoxyribonucleotides de novo biosynthesis I
Expected taxonomic range: Archaea; Bacteria
Key reactions: thymidylate synthase; CTP reductase; dCTP deaminase; thymidylate synthase
References: PMID 16771665, 17651436, 17827303

Summary (from the reference record of this pathway):
General Background

Pyrimidine and purine nucleoside triphosphates are the activated precursors of DNA and RNA. Their diphosphates form activated derivatives of other molecules, such as UDP-α-D-glucose, for use in biosynthesis. The pathway for de novo biosynthesis of pyrimidine deoxyribonucleotides is derived from the pathway for superpathway of pyrimidine ribonucleotides de novo biosynthesis as shown above in the pathway links. In addition to de novo biosynthesis, salvage pathways re-utilize exogenous free bases and nucleosides and some of the resulting pyrimidine nucleotides can enter the de novo biosynthesis pathways (see pyrimidine ribonucleosides salvage I, pyrimidine nucleobases salvage I and pyrimidine deoxyribonucleosides salvage). These essential, evolutionarily conserved biosynthetic and salvage pathways are found in both prokaryotes and eukaryotes.

The pyrimidine nucleoside triphosphate products of these pathways are incorporated into DNA (dCTP and dTTP) and RNA (CTP and UTP). The de novo biosynthetic pathways are necessary in order to supply the cell with nucleoside triphosphates for stable RNA and DNA synthesis when precursors are limiting. These biosynthetic pathways consume relatively large amounts of high energy phosphate and reducing power. In Escherichia coli they are regulated both by allosteric enzymes and at the gene expression level in order to conserve resources under different growth conditions.

The pyrimidine nucleotide de novo biosynthetic pathways derive in part from the central metabolic precursors oxaloacetate and D-ribose 5-phosphate. Oxaloacetate from the TCA cycle I (prokaryotic) gives rise to the aspartate family of amino acids and L-aspartate is a precursor of both pyrimidine ribonucleotides and nicotinamide coenzymes (see aspartate biosynthesis). The overall pathway begins with the biosynthesis of carbamoyl-phosphate from bicarbonate, phosphate from ATP and nitrogen from glutamine. This compound then condenses with L-aspartate to form N-carbamoyl-L-aspartate as shown in pathways superpathway of pyrimidine ribonucleotides de novo biosynthesis and UMP biosynthesis. The overall pathway branches at carbamoyl-phosphate, which is an intermediate in L-arginine biosynthesis (see arginine biosynthesis I (via L-ornithine)). The activated intermediate 5-phospho-α-D-ribose 1-diphosphate is derived from D-ribose 5-phosphate and is a precursor in the de novo and salvage pathways for pyrimidine and purine nucleotides, as well as in biosynthetic pathways for nucleotide coenzymes, L-histidine and L-tryptophan (see superpathway of histidine, purine, and pyrimidine biosynthesis, PRPP biosynthesis I and PRPP biosynthesis II).

About This Pathway

The pathway shown here illustrates the point at which the pyrimidine ribonucleotides CDP, CTP, UDP and UTP are converted to their corresponding deoxyribonucleotides and the DNA-specific thymine deoxyribonucleoside triphosphate dTTP is formed. Deoxyribonucleotides are synthesized by reduction of ribonucleotides, which is regulated by the rate-limiting enzyme ribonucleotide reductase that carries out reduction at the C2' position. This enzyme has a central role in DNA replication and repair. In Escherichia coli this ribo- to deoxyribo- conversion is catalyzed by aerobic ribonucleoside diphosphate reductase, or anaerobic ribonucleoside triphosphate reductase. Electrons for these reductions are derived from NADPH and are transferred via a reduced thioredoxin, a reduced glutaredoxin, or a reduced flavodoxin.

The ribonucleotide reductase product of genes nrdA and nrdB functions aerobically and under microaerophilic conditions. A normally cryptic enzyme encoded by genes nrdE and nrdF cannot support aerobic, or microaerophilic growth in a nrdAB deletion mutant. However, it supports aerobic growth in such a mutant when genes nrdHIEF are overexpressed on a plasmid [PMID 16771665]. It has been speculated that this additional aerobic enzyme may enhance ribonucleotide reductase activity under conditions of oxidative stress. The anaerobic enzyme is encoded by gene nrdD which functions in a multienzyme complex with the products of genes nrdG and fpr. Pathways for the reduction of these reductase enzymes have also been studied [PMID 16771665].

The major pathway for the aerobic, de novo formation of the intermediate dUMP, the immediate precursor of thymine-containing nucleotides, is via phosphorylation of dCDP to dCTP and deamination of dCTP to dUTP which is hydrolyzed to dUMP. This pathway supplies 70-80% of total dUMP [PMID 17651436]. Most of the remainder is presumed to be formed from dUDP, as shown. In Escherichia coli dcd, deoA mutants, an alternate de novo deoxycytidine pathway to dUMP is used that relies on salvage enzymes [PMID 17827303]. Formation of the DNA-specific end product dTTP requires reductive methylation of dUMP to dTMP by 5,10-methylenetetrahydropteroyl mono-L-glutamate catalyzed by thymidylate synthase. Two phosphorylations follow to form dTTP. The first step is catalyzed by the highly specific dTMP kinase, while the second step is catalyzed by the product of gene ndk which also catalyzes two preceding reactions.

Review: Neuhard J. and R.A. Kelln, Biosynthesis and Conversions of Pyrimidines, Chapter 35 in [Neidhardt96]

Reaction steps:
[pyrimidine deoxyribonucleotides de novo biosynthesis II]
1. formate + CTP + H+ => dCTP + CO2 + H2O (EC 1.1.98.6; RXN0-723)
2. H+ + H2O + dCTP => ammonium + dUTP (EC 3.5.4.13; DCTP-DEAM-RXN)
3. formate + UTP + H+ => dUTP + CO2 + H2O (EC 1.1.98.6; RXN0-724)
4. dUTP + H2O => H+ + dUMP + diphosphate (EC 3.6.1.23, 3.6.1.9; DUTP-PYROP-RXN)
   follows step 2
5. a 5,10-methylenetetrahydrofolate + dUMP => dTMP + a 7,8-dihydrofolate (EC 2.1.1.45; THYMIDYLATESYN-RXN)
6. ATP + dTMP => ADP + dTDP (EC 2.7.4.12, 2.7.4.13, 2.7.4.9; DTMPKI-RXN)
7. ATP + dTDP => ADP + dTTP (EC 2.7.4.6; DTDPKIN-RXN)
8. CDP + a reduced NrdH glutaredoxin-like protein => dCDP + an oxidized NrdH glutaredoxin-like protein + H2O (EC 1.17.4.1; RIBONUCLEOSIDE-DIP-REDUCTII-RXN)
   follows step 12
9. UDP + a reduced NrdH glutaredoxin-like protein => dUDP + an oxidized NrdH glutaredoxin-like protein + H2O (EC 1.17.4.1; RXN0-722)
[pyrimidine deoxyribonucleotides de novo biosynthesis I]
10. UDP + a reduced thioredoxin => dUDP + an oxidized thioredoxin + H2O (EC 1.17.4.1; UDPREDUCT-RXN)
11. ATP + dUDP => ADP + dUTP (EC 2.7.4.6; DUDPKIN-RXN)
12. H2O + CTP => H+ + phosphate + CDP (EC 3.6.1.15; RXN-12195)
13. CDP + a reduced thioredoxin => dCDP + an oxidized thioredoxin + H2O (EC 1.17.4.1; CDPREDUCT-RXN)
14. ATP + dCDP => ADP + dCTP (EC 2.7.4.6; DCDPKIN-RXN)

Genes (15): Dut, Tyms, Dtymk, Nme6, Nme1, Nme2, Nme3, Nme4, Nme5, Rp2, Nme7, Rrm1-rs13, Rrm2b, Rrm2, Rrm1
